Organism: Homo sapiens
Source: HGNC, mainclass

Members (21):
1. PIGA, PIGB, PIGC, PIGF, PIGG, PIGH, PIGK, PIGL, PIGM, PIGN, PIGO, PIGP, PIGQ, PIGS, PIGT, PIGU, PIGV, PIGW, PIGX, PIGY, PIGZ

Category: Phosphatidylinositol glycan anchor biosynthesis